2,3',4,4',5-pentachlorobiphenyl
Homo sapiens, Comparative Toxicogenomics Database, MeSH C070055

2,3',4,4',5-pentachlorobiphenyl results in increased expression of mRNA:
- LDHA, NCF1, NCF4, PDK1, PKM, SLC2A1 (PMID 30821169)
- AHR, CYBB (PMID 31251971)
- AKT1 (PMID 25644787)
- CYP11B2 (PMID 20574914)
- CYP1A1 (PMID 21781905)

2,3',4,4',5-pentachlorobiphenyl results in decreased expression of protein:
- OCLN, TJP1 (PMID 20299304)
- SERPINA7 (PMID 19750101)
- SLC5A5 (PMID 25644787)

2,3',4,4',5-pentachlorobiphenyl results in increased activity of protein:
- AHR (PMID 10448124)
- NR1I2 (PMID 15885729)
- NR3C1 (PMID 21782008)

2,3',4,4',5-pentachlorobiphenyl results in decreased phosphorylation of protein:
- MAPK1, MAPK3 (PMID 19751709)

2,3',4,4',5-pentachlorobiphenyl results in decreased activity of protein:
- CYP1A2 (PMID 15659567)

2,3',4,4',5-pentachlorobiphenyl results in increased localization of protein:
- NCF1 (PMID 20299304)

2,3',4,4',5-pentachlorobiphenyl results in increased phosphorylation of protein:
- NCF1 (PMID 20299304)

2,3',4,4',5-pentachlorobiphenyl results in increased mutagenesis of gene:
- PIGA (PMID 32199159)

2,3',4,4',5-pentachlorobiphenyl results in increased expression of protein:
- PKM (PMID 30821169)

2,3',4,4',5-pentachlorobiphenyl results in decreased expression of mRNA:
- SLC5A5 (PMID 25644787)

2,3',4,4',5-pentachlorobiphenyl results in decreased secretion of protein:
- TG (PMID 25644787)

Interactions in context:
- 2,3',4,4',5-pentachlorobiphenyl promotes the reaction [AHR protein results in increased expression of CYP1A1 mRNA] (PMID 21781905)
- AHR protein affects the reaction [2,3',4,4',5-pentachlorobiphenyl results in increased expression of CYBB mRNA] (PMID 31251971)
- AHR protein affects the reaction [2,3',4,4',5-pentachlorobiphenyl results in increased expression of LDHA mRNA] (PMID 31251971)
- AHR protein affects the reaction [2,3',4,4',5-pentachlorobiphenyl results in increased expression of NCF1 mRNA] (PMID 31251971)
- AHR protein affects the reaction [2,3',4,4',5-pentachlorobiphenyl results in increased expression of NCF4 mRNA] (PMID 31251971)
- AHR protein affects the reaction [2,3',4,4',5-pentachlorobiphenyl results in increased expression of PDK1 mRNA] (PMID 31251971)
- AHR protein affects the reaction [2,3',4,4',5-pentachlorobiphenyl results in increased expression of PKM mRNA] (PMID 31251971)
- AHR protein affects the reaction [2,3',4,4',5-pentachlorobiphenyl results in increased expression of PKM protein] (PMID 31251971)
- AHR protein affects the reaction [2,3',4,4',5-pentachlorobiphenyl results in increased expression of SLC2A1 mRNA] (PMID 31251971)
- 2,3',4,4',5-pentachlorobiphenyl results in increased expression of and results in increased phosphorylation of AKT1 protein (PMID 25644787)
- 2-(4-morpholinyl)-8-phenyl-4H-1-benzopyran-4-one inhibits the reaction [2,3',4,4',5-pentachlorobiphenyl results in increased phosphorylation of AKT1 protein] (PMID 25644787)
- 2,3',4,4',5-pentachlorobiphenyl inhibits the reaction [Dihydrotestosterone results in increased activity of AR protein] (PMID 21357386, 26022396)
- 2,3',4,4',5-pentachlorobiphenyl inhibits the reaction [Metribolone results in increased activity of AR protein] (PMID 18324785)
- 2,3',4,4',5-pentachlorobiphenyl promotes the reaction [NCF1 protein binds to CYBB protein] (PMID 20299304)
- 2,3',4,4',5-pentachlorobiphenyl promotes the reaction [NCF1 protein modified form binds to CYBB protein] (PMID 20299304)
- 2,3',4,4',5-pentachlorobiphenyl inhibits the reaction [Tetrachlorodibenzodioxin results in increased activity of CYP1A2 protein] (PMID 18493746)
- CYP2B6 gene SNP affects the susceptibility to 2,3',4,4',5-pentachlorobiphenyl (PMID 25839716)
- CYP2B6 protein results in increased metabolism of 2,3',4,4',5-pentachlorobiphenyl (PMID 27208082)
- 2,3',4,4',5-pentachlorobiphenyl results in increased phosphorylation of and affects the localization of FOXO3 protein (PMID 25644787)
- 2-(4-morpholinyl)-8-phenyl-4H-1-benzopyran-4-one inhibits the reaction [2,3',4,4',5-pentachlorobiphenyl results in increased phosphorylation of FOXO3 protein] (PMID 25644787)
- [2,3',4,4',5-pentachlorobiphenyl co-treated with Lipopolysaccharides] results in increased phosphorylation of and affects the localization of IRF3 protein (PMID 22906770)
- IRF3 mutant form inhibits the reaction [[2,3',4,4',5-pentachlorobiphenyl co-treated with Lipopolysaccharides] results in decreased expression of OCLN protein] (PMID 22906770)
- IRF3 results in increased susceptibility to [2,3',4,4',5-pentachlorobiphenyl co-treated with Lipopolysaccharides] (PMID 22906770)
- Acetylcysteine inhibits the reaction [2,3',4,4',5-pentachlorobiphenyl results in increased expression of LDHA mRNA] (PMID 30821169, 31251971)
- PKM protein affects the reaction [2,3',4,4',5-pentachlorobiphenyl results in increased expression of LDHA mRNA] (PMID 31251971)
- acetovanillone inhibits the reaction [2,3',4,4',5-pentachlorobiphenyl results in increased phosphorylation of NCF1 protein] (PMID 20299304)
- 2,3',4,4',5-pentachlorobiphenyl binds to and results in increased activity of NR1I2 protein (PMID 16054614)
- 2,3',4,4',5-pentachlorobiphenyl inhibits the reaction [Budesonide results in increased activity of NR3C1 protein] (PMID 21782008)
- [2,3',4,4',5-pentachlorobiphenyl co-treated with Lipopolysaccharides] results in decreased expression of OCLN protein (PMID 22906770)
- ethyl 6-(N-(2-chloro-4-fluorophenyl)sulfamoyl)cyclohex-1-ene-1-carboxylate inhibits the reaction [[2,3',4,4',5-pentachlorobiphenyl co-treated with Lipopolysaccharides] results in decreased expression of OCLN protein] (PMID 22906770)
- Acetylcysteine inhibits the reaction [2,3',4,4',5-pentachlorobiphenyl results in increased expression of PDK1 mRNA] (PMID 30821169, 31251971)
- PKM protein affects the reaction [2,3',4,4',5-pentachlorobiphenyl results in increased expression of PDK1 mRNA] (PMID 31251971)
- 2,3',4,4',5-pentachlorobiphenyl inhibits the reaction [16 alpha-ethyl-21-hydroxy-19-nor-4-pregnene-3,20-dione results in increased activity of PGR protein] (PMID 26022396)
- 1,2-dichloroethylene inhibits the reaction [2,3',4,4',5-pentachlorobiphenyl results in increased mutagenesis of PIGA gene] (PMID 32199159)
- 2,3',4,4',5-pentachlorobiphenyl results in increased expression of and affects the localization of and results in decreased activity of PKM protein (PMID 30821169)
- 2,3',4,4',5-pentachlorobiphenyl results in increased expression of and affects the localization of PKM protein (PMID 31251971)
- Acetylcysteine inhibits the reaction [2,3',4,4',5-pentachlorobiphenyl results in increased expression of PKM mRNA] (PMID 31251971)
- Acetylcysteine inhibits the reaction [2,3',4,4',5-pentachlorobiphenyl results in increased expression of PKM protein] (PMID 30821169)
- PKM protein affects the reaction [2,3',4,4',5-pentachlorobiphenyl results in increased expression of SLC2A1 mRNA] (PMID 31251971)
- Acetylcysteine inhibits the reaction [2,3',4,4',5-pentachlorobiphenyl results in increased expression of SLC2A1 mRNA] (PMID 30821169, 31251971)
- 2-(4-morpholinyl)-8-phenyl-4H-1-benzopyran-4-one inhibits the reaction [2,3',4,4',5-pentachlorobiphenyl results in decreased expression of SLC5A5 protein] (PMID 25644787)
- acetovanillone inhibits the reaction [2,3',4,4',5-pentachlorobiphenyl results in decreased expression of TJP1 protein] (PMID 20299304)
- [2,3',4,4',5-pentachlorobiphenyl co-treated with Lipopolysaccharides] results in decreased expression of TJP2 protein (PMID 22906770)
- 2,3',4,4',5-pentachlorobiphenyl affects the expression of and affects the secretion of TSHB protein (PMID 19750101)

Effects on cell and tissue processes:
- 2,3',4,4',5-pentachlorobiphenyl results in increased cell population proliferation, in Liver, Cell Line, Tumor (PMID 31251971)
- Acetylcysteine inhibits the reaction [2,3',4,4',5-pentachlorobiphenyl results in increased cell population proliferation], in Liver, Cell Line, Tumor (PMID 31251971)
- AHR protein affects the reaction [2,3',4,4',5-pentachlorobiphenyl results in increased cell population proliferation], in Liver, Cell Line, Tumor (PMID 31251971)
- PKM protein affects the reaction [2,3',4,4',5-pentachlorobiphenyl results in increased cell population proliferation], in Liver, Cell Line, Tumor (PMID 31251971)
- 2,3',4,4',5-pentachlorobiphenyl results in increased cellular metabolic process, in Liver, Cell Line, Tumor (PMID 31251971)
- Acetylcysteine inhibits the reaction [2,3',4,4',5-pentachlorobiphenyl results in increased cellular metabolic process], in Liver, Cell Line, Tumor (PMID 31251971)
- AHR protein affects the reaction [2,3',4,4',5-pentachlorobiphenyl results in increased cellular metabolic process], in Liver, Cell Line, Tumor (PMID 31251971)
- PKM protein affects the reaction [2,3',4,4',5-pentachlorobiphenyl results in increased cellular metabolic process], in Liver, Cell Line, Tumor (PMID 31251971)
- [1,2-dichloroethylene results in decreased cellular response to organic cyclic compound] results in decreased susceptibility to [2,3',4,4',5-pentachlorobiphenyl co-treated with Ethanol], in Liver, Cell Line, Tumor (PMID 32199159)
- 2,3',4,4',5-pentachlorobiphenyl results in decreased cognition, in Brain (PMID 18288320, 20731829)
- 2,3',4,4',5-pentachlorobiphenyl results in increased glucose catabolic process to lactate, in Liver, Cell Line, Tumor, Extracellular Space (PMID 31251971)
- Acetylcysteine inhibits the reaction [2,3',4,4',5-pentachlorobiphenyl results in increased glucose catabolic process to lactate], in Liver, Cell Line, Tumor, Extracellular Space (PMID 31251971)
- AHR protein affects the reaction [2,3',4,4',5-pentachlorobiphenyl results in increased glucose catabolic process to lactate], in Liver, Cell Line, Tumor, Extracellular Space (PMID 31251971)
- PKM protein affects the reaction [2,3',4,4',5-pentachlorobiphenyl results in increased glucose catabolic process to lactate], in Liver, Cell Line, Tumor, Extracellular Space (PMID 31251971)
- 2,3',4,4',5-pentachlorobiphenyl results in decreased glutathione biosynthetic process, in Liver, Cell Line, Tumor (PMID 31251971)
- 2,3',4,4',5-pentachlorobiphenyl affects hypermethylation of CpG island, in Leukocytes (PMID 25585924)
- 2,3',4,4',5-pentachlorobiphenyl affects learning, in Brain (PMID 32521479)
- 2,3',4,4',5-pentachlorobiphenyl results in increased negative regulation of DNA-binding transcription factor activity, in Osteoblasts, Cell Line, Tumor (PMID 26022396)
- [2,3',4,4',5-pentachlorobiphenyl results in increased negative regulation of DNA-binding transcription factor activity] which results in decreased susceptibility to Dihydrotestosterone, in Osteoblasts, Cell Line, Tumor (PMID 26022396)
- 2,3',4,4',5-pentachlorobiphenyl results in increased positive regulation of DNA-binding transcription factor activity, in Osteoblasts, Cell Line, Tumor (PMID 26022396)
- 2,3',4,4',5-pentachlorobiphenyl results in increased positive regulation of glycolytic process, in HeLa Cells (PMID 30821169)
- 2,3',4,4',5-pentachlorobiphenyl results in increased production of molecular mediator of immune response, in Blood (PMID 18995849)
- 2,3',4,4',5-pentachlorobiphenyl results in decreased progesterone receptor signaling pathway, in Osteoblasts, Cell Line, Tumor (PMID 26022396)
- [2,3',4,4',5-pentachlorobiphenyl results in decreased progesterone receptor signaling pathway] which results in decreased susceptibility to 16 alpha-ethyl-21-hydroxy-19-nor-4-pregnene-3,20-dione, in Osteoblasts, Cell Line, Tumor (PMID 26022396)
- 2,3',4,4',5-pentachlorobiphenyl results in increased reactive oxygen species biosynthetic process, in Liver, Cell Line, Tumor (PMID 31251971)
- 2,3',4,4',5-pentachlorobiphenyl results in increased reactive oxygen species biosynthetic process, in HeLa Cells (PMID 30821169)
- diphenyleneiodonium inhibits the reaction [2,3',4,4',5-pentachlorobiphenyl results in increased reactive oxygen species biosynthetic process], in Liver, Cell Line, Tumor (PMID 31251971)
- 2,3',4,4',5-pentachlorobiphenyl affects regulation of bone mineralization, in Bone and Bones (PMID 23816203)
- [Polychlorinated Biphenyls results in increased abundance of 2,3',4,4',5-pentachlorobiphenyl] which affects regulation of telomere maintenance, in Blood Cells (PMID 32300848)
- 2,3',4,4',5-pentachlorobiphenyl affects regulation of thyroid-stimulating hormone secretion, in Serum (PMID 19750101)
- 2,3',4,4',5-pentachlorobiphenyl results in decreased superoxide dismutase activity, in Liver, Cell Line, Tumor (PMID 31251971)
- 2,3',4,4',5-pentachlorobiphenyl affects thyroid hormone metabolic process, in Serum (PMID 19750101)
- 2,3',4,4',5-pentachlorobiphenyl results in decreased thyroid hormone transport, in Thyroid Gland, Epithelial Cells, Cells, Cultured (PMID 25644787)
